Automatic matches of the figure's words to Homo sapiens gene names (unchecked): PTEN, BRD7, XBP1, CDC42
Automatic matches of the figure's words to Mus musculus gene names (unchecked): Pten, Brd7, Xbp1, Cdc42

Caption: Snapshot of protein-protein interactions involving p85α (the “p85α network”).The binding to PTEN and to BRD7-XBP1 has a negative effect on PI3K activity (red color), the first by stabilizing PTEN, the second via p85α depletion (, , –). The possible consequences of such a depletion on the p85α-PTEN interaction are not known. It is noteworthy that both p85α and p85β can bind to BRD7-XBP1. The interaction between p85α and SHP2 could impinge on the RTK-RAS pathway as well as on PI3K; molecular mechanisms remain to be determined (). The binding and GAP activity of p85α on small GTPases RAC, CDC42, and RAB5 affects the cytoskeleton and endocytosis (, , , , ). Failure of p85α to bind to RAB5 induces oncogenic cellular transformation (). The p85α splice variants p55 and p50 are discussed only briefly in this review. For the sake of simplicity, the figure ignores the distinction between p55α and p55γ.
Paper: Isoform-specific activities of the regulatory subunits of phosphatidylinositol 3-kinases – potentially novel therapeutic targets. Yoshihiro Ito, et al. Expert Opin Ther Targets. 2018 Oct;22(10):869-877. PMC6197473, F2
Pathway figure: Snapshot of protein-protein interactions involving p85A (the “p85A network”).The binding to PTEN and to BRD7-XBP1 has a negative effect on PI3K activity (red color), the first by stabilizing PTEN, the second via p85A depletion (, , –)
